MNXR173697: R09435

Reaction: 4-(Nitrosoamino)-1-(3-pyridinyl)-1-butanone = 4-Hydroxy-1-(3-pyridinyl)-1-butanone + N2
Mass and charge balanced.

The same reaction in each source database:
- ModelSEED rxn16272 (R09435): 4-(Nitrosoamino)-1-(3-pyridinyl)-1-butanone = N2 + 4-Hydroxy-1-(3-pyridinyl)-1-butanone
